MNXR114775: reaction in the MetaNetX namespace

Reaction: N-ethylacetamide (MNXM128446) = (2-acetamidoethyl)phosphonate (MNXM163614)
Not balanced or not checked.
Compounds:
- N-ethylacetamide (MNXM128446; chebi:87370), C4H9NO, charge 0, SMILES CCNC(C)=O
- (2-acetamidoethyl)phosphonate (MNXM163614; chebi:142479), C4H9NO4P, charge -1, SMILES CC(=O)NCCP(=O)([O-])O

The same reaction in each source database:
- KEGG R11480: 2-Acetamidoethylphosphonate <=> N-Ethylacetamide
